MNXR187570: reaction in the MetaNetX namespace

Reaction: H(+) + CPD-20048 + H2O = 3-C-gluc-tautomer-2-hydroxyflavanones
Mass and charge balanced.
Compounds:
- H(+) (MNXM1; mnx:PROTON), H, charge 1, SMILES [H+]
- CPD-20048 (MNXM744343; seedM:cpd37052), C21H12O9*6, charge -2, SMILES [*]C1=C([*])C([*])=C(C2=C([*])C(=O)C3=C([O-])C([C@@H]4O[C@H](CO)[C@@H](O)[C@H](O)[C@H]4O)=C([O-])C=C3O2)C([*])=C1[*]
- H2O (WATER; mnx:WATER), H2O, charge 0, SMILES [H]O[H]
- 3-C-gluc-tautomer-2-hydroxyflavanones (MNXM744177; seedM:cpd36168), C21H15O10*6, charge -1, SMILES [*]C1=C([*])C([*])=C(C([O-])=C([*])C(=O)C2=C(O)C=C(O)C([C@@H]3O[C@H](CO)[C@@H](O)[C@H](O)[C@H]3O)=C2O)C([*])=C1[*]

The same reaction in each source database:
- ModelSEED rxn47662: 3-C-gluc-tautomer-2-hydroxyflavanones = H2O + H+ + CPD-20048
